A KEGG ortholog group

Reactions catalysed
* Choline + NAD+ <=> Betaine aldehyde + NADH + H+ (R08557)
* Choline + NADP+ <=> Betaine aldehyde + NADPH + H+ (R08558)

Pathways
* Glycine, serine and threonine metabolism (map00260)
* One carbon pool by folate (map00670)
* Metabolic pathways (map01100)

Modules
* Betaine biosynthesis, choline => betaine (M00555)

Functional classification
* Enzymes > 1. Oxidoreductases > 1.1  Acting on the CH-OH group of donors > 1.1.1  With NAD+ or NADP+ as acceptor > 1.1.1.1  alcohol dehydrogenase

Name of this ortholog: choline dehydrogenase
KEGG ortholog K11440
Symbol: gbsB
EC: 1.1.1.1

Genes in model organisms
* Bacillus subtilis subsp. subtilis 168: gbsB

Cross-references
* COG: COG1454

References
* Boch J et al. Synthesis of the osmoprotectant glycine betaine in Bacillus subtilis: characterization of the gbsAB genes. J Bacteriol 178:5121-9 (1996) PMID:8752328
